# OR56B1
Organism: Homo sapiens
Identifier: Q8NGI3
Protein name: Olfactory receptor 56B1

Regulation collected from pathway and interaction resources:
- FOXP3 (Forkhead box protein P3) regulates transcription of OR56B1 [HTRIdb; PMID 20554955]

Intercellular roles and location: cell surface, plasma membrane, receptor, transmembrane